Cadmium
Hypselotriton orientalis, Comparative Toxicogenomics Database, MeSH D002104

Cadmium results in decreased expression of mRNA:
- CASP3, CASP7, TP53 (PMID 22768170)

Cadmium results in increased activity of protein:
- CASP3, CASP8, CASP9 (PMID 22768170)
